Cartoon showing the multiple inputs regulating the function of a conventional PKC
Reversing the Paradigm: Protein Kinase C as a Tumor Suppressor. Alexandra C. Newton, et al. Trends Pharmacol Sci. ;38(5):438-447. PMC5403564, F1

Cartoon showing the multiple inputs regulating the function of a conventional PKC. Newly-synthesized PKC is processed by a series of ordered phosphorylations that depend on the binding of Hsp90 to a conserved PXXP motif in the kinase domain [], the kinase complex mTORC2 [], and PDK-1 (reviewed in []). Phosphorylation at three priming sites, the activation loop, the turn motif, and the hydrophobic motif, allow PKC to adopt an autonhibited conformation in which the Ca2+-sensing C2 domain (yellow) clamps the autoinhibitory pseudosubstrate segment (red) in the substrate-binding cavity of the kinase domain (cyan), and the diacyglycerol-sensing C1 domains (orange) become masked. Upon elevation of intracellular Ca2+, the C2 domain engages on the plasma membrane via Ca2+ coordination to anionic lipids and binding of plasma membrane-localized PIP2 to a surface on the domain. This positions PKC to bind its membrane-embedded ligand, diacylglycerol (DG), an event that releases the pseudosubstrate for maximal activation of PKC. This active PKC phosphorylates downstream substrates, such as K-RAS, to suppress oncogenic signaling. The open conformation of PKC is sensitive to dephosphorylation, with the first event being dephosphorylation of the hydrophoboic motif catalyzed by PHLPP; subsequent dephosphorylation by PP2A produces a fully dephosphorylated PKC that is shunted for degradation by a proteosomal pathway. However, binding of HSP70 to the dephosphorylated turn motif allows PKC to become rephosphorylated to sustain the signaling lifetime of the enzyme. Phorbol esters (not shown) bind with two-orders of magnitude higher affinity than diacylglycerol (highlighted in yellow) to the C1B domain and are not readily metabolized, trapping PKC in the open, active conformation and resulting in chronic loss, or down-regulation, of PKC. Novel PKC isozymes are regulated by similar mechanisms except their C2 domain does not function as a Ca2+ sensor. Atypical PKC isozymes are activated upon binding to specific protein scaffolds that tether the pseudosubstrate out of the substrate-binding cavity. Proteins indicated in grey are key regulators of the steady-state levels of PKC: HSP70, HSP90, mTORC2, and PDK-1 function to increase the steady-state levels of PKC by permitting processing phosphorylations, and PHLPP and PP2A decrease the steady-state levels of PKC by catalyzing the dephosphorylation of PKC. Targeting any of these proteins in cancer treatments will disrupt the balance of PKC signaling.

Candidate Homo sapiens genes, from OCR of the figure and alias matching: MLST8, PHLPP1, MAPKAP1, MTOR, HSP90AB1, TRAP1, C2, PDK1, RICTOR, HSP90B1
